Antibiotic
Organism: Homo sapiens
Source: UniProt keyword, keyword

Members (83):
1. AZU1, BPI, BPIFA1, BPIFA2, CAMP, CCL20, CHGA, CST11, CTSG, CXCL6, DCD, DEFA1B, DEFA3, DEFA4, DEFA5, DEFA6, DEFB1, DEFB103B, DEFB104A, DEFB105A, DEFB106B, DEFB107B, DEFB108A, DEFB108B, DEFB109B, DEFB110, DEFB112, DEFB113, DEFB114, DEFB115, DEFB116, DEFB118, DEFB119, DEFB121, DEFB123, DEFB124, DEFB125, DEFB126, DEFB127, DEFB128, DEFB129, DEFB130A, DEFB130B, DEFB131A, DEFB131B, DEFB132, DEFB133, DEFB134, DEFB135, DEFB136
2. DEFB4A, GALP, GNLY, GPR15LG, H2BC11, H2BC12, H2BC12L, H2BC21, H2BC7, HAMP, HP, HTN1, HTN3, LBP, LEAP2, LTF, PGLYRP1, PGLYRP3, PGLYRP4, PPBP, PRG2, RNASE3, RNASE4, RNASE6, RNASE7, ROMO1, S100A12, SLPI, SPAG11A, SPAG11B, SPRR2A, VGF, WFDC12